Reaction: L-Arginine + 1-Amino-1-deoxy-scyllo-inositol 4-phosphate <-> L-Ornithine + 1-Guanidino-1-deoxy-scyllo-inositol 4-phosphate (SABIO-RK)